2,3,5-Trichloro-cis,cis-muconate
KEGG compound C12833
Also called: 2,3,5-Trichloro-cis,cis-muconic acid

[Properties]
- Formula: C6H3Cl3O4
- Exact mass: 243.9097
- Mol weight: 245.44

[Reactions]
- 3,4,6-Trichlorocatechol + Oxygen <=> 2,3,5-Trichloro-cis,cis-muconate (R06833, EC 1.13.11.-)
- 2,3,5-Trichloro-cis,cis-muconate <=> 2,5-Dichloro-carboxymethylenebut-2-en-4-olide + Hydrochloric acid (R06834, EC 5.5.1.7)

[Pathways]
- Chlorocyclohexane and chlorobenzene degradation (map00361)
- Metabolic pathways (map01100)
- Microbial metabolism in diverse environments (map01120)

[Classification]
- Lipids > FA  Fatty acyls > FA01 Fatty Acids and Conjugates > FA0109 Halogenated fatty acids

[Cross-references]
- PubChem: 583222
- LIPIDMAPS: LMFA01090150
- NIKKAJI: J2.783.856A
